CASQ2-RYR1-ASPH-TRDN complex
Canis lupus familiaris, CORUM

Functions: regulation of release of sequestered calcium ion into cytosol by sarcoplasmic reticulum; sarcoplasmic reticulum
Cell line: cardiac muscle cells
Purification: coimmunoprecipitation; affinity chromatography technologies
Reference: PMID 9287354

Subunits (4):
- ASPH (aspartate beta-hydroxylase): Junctional sarcoplasmic reticulum protein
- CASQ2 (calsequestrin 2): Calsequestrin-2
- RYR1 (ryanodine receptor 1): Uncharacterized protein
- TRDN (triadin): Triadin
